WFDC6 (Homo sapiens): relations recorded in Comparative Toxicogenomics Database
Pathway Commons computed the links between genes from records about chemicals. Many just mean that two genes share a chemical or a treatment in the cited papers.

WFDC6 is affected by CGP 52608 [PMID 28238834]; aflatoxin B1 [PMID 27153756]; benzo[a]pyrene [PMID 27901495]; malathion [PMID 37047231].
WFDC6 is in a complex with RORA.